Reaction: itaconate (MNXM1747) [side 1] = itaconate (MNXM1747) [side 2]
Mass and charge balanced. Transport between compartments.
Compounds:
- itaconate (MNXM1747; chebi:17240), C5H4O4, charge -2, SMILES C=C(CC(=O)[O-])C(=O)[O-]

The same reaction in each source database:
- BiGG: Itaconate C5H4O4 [model boundary] = Itaconate C5H4O4 [extracellular]
- BiGG: Itaconate C5H4O4 [mitochondrion] = Itaconate C5H4O4 [cytosol]
- BiGG: Itaconate C5H4O4 [extracellular] = Itaconate C5H4O4 [cytosol]
- VMH: itaconate(2-) [cytosol] => itaconate(2-) [mitochondrion]
- VMH: itaconate(2-) [cytosol] => itaconate(2-) [extracellular]

Names: EX itacon; HMR 9174; HMR 9175

Source identifiers: BiGG EX_itacon_e, BiGG HMR_9174, BiGG HMR_9175, VMH HMR_9174, VMH HMR_9175
MetaNetX MNXR156866
